3 reactions in ModelSEED biochemistry, ordered through shared intermediates.

1. ATP + Cytidine <=> ADP + CMP + H+
  ATP:cytidine 5'-phosphotransferase, rxn00365; EC 2.7.1.-, 2.7.1.213, 2.7.1.48; dG'0 -2.0 +/- 0.7 kcal/mol (eQuilibrator)
2. H2O + H+ + Cytidine => NH3 + Uridine
  Cytidine aminohydrolase, rxn01368; EC 3.5.4.5; dG'0 -3.8 +/- 0.8 kcal/mol (openTECR)
3. ATP + Uridine <=> ADP + H+ + UMP
  ATP:uridine 5'-phosphotransferase, rxn00709; EC 2.7.1.48

The MetaCyc pathway above is pyrimidine ribonucleosides salvage I.
Classes: Pyrimidine Nucleotide Salvage; Pyrimidine Nucleotide Biosynthesis; Nucleoside and Nucleotide Biosynthesis
Contained in: superpathway of pyrimidine ribonucleosides salvage